androst-5-ene-3beta,17beta-diol (Homo sapiens): relations recorded in HumanCyc
The pairs below are inferred automatically from reactions and complexes. Any citations are for those, not for the pair itself.

androst-5-ene-3beta,17beta-diol is used to produce dehydroepiandrosterone.